Gla, galactosidase, alpha (Rattus norvegicus)

Lipid-related gene in the LIPID MAPS Proteome Database (LMP013506). Gene ID 363494.

Alternate names: alpha-galactosidase A;
Map Location: Xq34